An enzyme

## Reaction
* geranyl diphosphate + H2O = 1,8-cineole + diphosphate

## Reactions in KEGG
* Geranyl diphosphate + H2O <=> (-)-alpha-Terpineol + Diphosphate (R06421)
* (-)-alpha-Terpineol <=> 1,8-Cineole (R06422)
* Geranyl diphosphate + H2O <=> 1,8-Cineole + Diphosphate (R09964)

## Substrates
* geranyl diphosphate; H2O

## Products
* 1,8-cineole; diphosphate

## Pathways
* Monoterpenoid biosynthesis (map00902)
* Metabolic pathways (map01100)
* Biosynthesis of secondary metabolites (map01110)

This enzyme is 1,8-cineole synthase.
EC 4.2.3.108
Class: Lyases > Carbon-oxygen lyases > Acting on phosphates
Systematic name: geranyl-diphosphate diphosphate-lyase (cyclizing, 1,8-cineole-forming)
Also called: 1,8-cineole cyclase; geranyl pyrophoshate:1,8-cineole cyclase; 1,8-cineole synthetase

## Comment
* Requires Mn2+ or Zn2+. Mg2+ is less effective than either. 1,8-Cineole is the main product from the enzyme with just traces of other monoterpenoids. The oxygen atom is derived from water. The reaction proceeds via linalyl diphosphate and alpha-terpineol, the stereochemistry of both depends on the organism. However neither intermediate can substitute for geranyl diphosphate. The reaction in Salvia officinalis (sage) proceeds via (-)-(3R)-linalyl diphosphate [1-3] while that in Arabidopsis (rock cress) proceeds via (+)-(3S)-linalyl diphosphate [4].

## Orthologs
* 1,8-cineole synthase (TPS-Cin, K07385): Arabidopsis TPS-CIN

## History
* EC 4.2.3.108 created 2012

## References
* Croteau R et al. Biosynthesis of monoterpenes: partial purification, characterization, and mechanism of action of 1,8-cineole synthase. Arch Biochem Biophys 309:184-92 (1994) PMID:8117108
* Wise ML et al. Monoterpene synthases from common sage (Salvia officinalis). cDNA isolation, characterization, and functional expression of (+)-sabinene synthase, 1,8-cineole synthase, and (+)-bornyl diphosphate synthase. J Biol Chem 273:14891-9 (1998) PMID:9614092
* Peters RJ and Croteau RB. Alternative termination chemistries utilized by monoterpene cyclases: chimeric analysis of bornyl diphosphate, 1,8-cineole, and sabinene synthases. Arch Biochem Biophys 417:203-11 (2003) PMID:12941302
* Chen F et al. Characterization of a root-specific Arabidopsis terpene synthase responsible for the formation of the volatile monoterpene 1,8-cineole. Plant Physiol 135:1956-66 (2004) PMID:15299125
* Keszei A et al. Functional and evolutionary relationships between terpene synthases from Australian Myrtaceae. Phytochemistry 71:844-52 (2010) PMID:20399476
